A drug

## Properties
  Formula: C14H20O
  Exact mass: 204.1514
  Mol weight: 204.31

## Efficacy
  Ultraviolet screen

The drug described above: Bornelone (USAN/INN)
KEGG drug D03148

## Cross-references
  CAS: 2226-11-1
  PubChem: 17397302
  LigandBox: D03148
  NIKKAJI: J9.682B
